Reaction: Cinchonine (MNXM1371772) + NADP(+) (MNXM5) = 2 H(+) (MNXM1) + Cinchoninone (MNXM2991) + NADPH (MNXM738702)
Mass and charge balanced.

The same reaction in each source database:
- ModelSEED: NADPH + H+ + Cinchoninone = NADP + Cinchonine

Names: Cinchoninone:NADPH oxidoreductase; R08492

Source identifiers: ModelSEED rxn14101
MetaNetX MNXR150295
